Candidate Homo sapiens genes, from OCR of the figure and alias matching: CXCL8, PPARGC1A, GABPA, NFE2L2, SIRT3, SOD2, SOD2-OT1, MAPK3

Caption: Model of PGC-1α/NRF2-Sirt3 pathway in regulating NaF-induced nephrotoxicity. PGC-1a interacts with NRF2 as a transcriptional coactivator and its reduction decreases Sirt3 transcription. A reduction in Sirt3 decreases the deacetylation of FoxO3a and SOD2, resulting in ROS accumulation. Increased ROS level activates ERK1/2, resulting in cellular apoptosis.
Paper: Sodium fluoride induces nephrotoxicity via oxidative stress-regulated mitochondrial SIRT3 signaling pathway. Chao Song, et al. Sci Rep. 2017;7:672. PMC5429606, F11
Pathway figure: Model of PGC-1A/NRF2-Sirt3 pathway in regulating NaF-induced nephrotoxicity
